References for The Phospholipase A (PlaA)/Accesory Protein (PlaS) (PlaAS) Family (TC 8.A.232)

Li, X., J. Zhou, R. Han, F. Yu, K. Liu, M. Zhao, Y. Liu, Z. Xue, and S. Zhao. (2023). Phosphatase A1 accessory protein PlaS from Serratia marcescens controls cell membrane permeability, fluidity, hydrophobicity, and fatty acid composition in Escherichia coli BL21. Int J Biol Macromol 253: 126776. [Epub: Ahead of Print]